SNORD71 (Homo sapiens): relations recorded in Comparative Toxicogenomics Database

SNORD71 is affected by DDT [PMID 25014179]; Lactic Acid [PMID 30851411]; benzo[a]pyrene [PMID 27901495]; versicolorin A [PMID 32106047].